2-xylene
Homo sapiens, Comparative Toxicogenomics Database, MeSH C026114

2-xylene results in increased expression of mRNA:
- BCL2A1, BCL6, BIRC3, BTG1, CTH, CXCL8, CXCR4, DENND5A, DNAJB9, EGR3, ELOVL6, EVI2A, FILIP1L, GADD45A, HERC5, HIVEP2, HMOX1, HNRNPLL, IFIT1, IFIT2, IFIT3, IFNGR2, MAP3K8, MXD1, NCF2, NEDD9, NFAT5, NFIB, NFKBIA, PELI1, PMAIP1, PRNP, PTGER2, RAB8B, RELB, RNF149, SESN2, SLC38A2, SLC7A11, STX11, TNFAIP3, USP18, XBP1, ZC3HAV1, ZCCHC2 (PMID 20359517)

2-xylene results in decreased expression of mRNA:
- CYP1B1 (PMID 20359517)

Interactions in context:
- 2-xylene inhibits the reaction [Acetylcholine results in increased activity of [CHRNA9 protein binds to CHRNA10 protein]] (PMID 18602458)
- CYP2A6 protein results in increased oxidation of 2-xylene (PMID 17156750)
- CYP2E1 protein results in increased metabolism of 2-xylene (PMID 8558417)
- CYP2E1 protein results in increased oxidation of 2-xylene (PMID 17156750)
- Ditiocarb inhibits the reaction [CYP2E1 protein results in increased metabolism of 2-xylene] (PMID 8558417)
- Acetylcysteine inhibits the reaction [2-xylene results in increased expression of HMOX1 mRNA] (PMID 21144877)
- Acetylcysteine inhibits the reaction [2-xylene results in increased expression of PMAIP1 mRNA] (PMID 21144877)

Effects on cell and tissue processes:
- [Volatile Organic Compounds results in increased abundance of 2-xylene] which affects hemopoiesis, in Blood (PMID 31988427)
- [Volatile Organic Compounds results in increased abundance of 2-xylene] which affects platelet formation, in Blood Platelets (PMID 31988427)
